Organism: Homo sapiens
Source: PhosphoSitePlus regulatory sites

Modified sites with a known effect (18):
- T126 phosphorylation: ELMNERNtLQEENKK | domain CtIP_N | function: activity, induced | process: DNA repair, induced | PMID 30297868
- S231 phosphorylation: VADTYDQsQSPMAKA | function: enzymatic activity, induced | PMID 24837676
- S276 phosphorylation: SETQGPMsPLGDELY | function: protein degradation; molecular association, regulation; ubiquitination; protein conformation; enzymatic activity, induced; phosphorylation | process: DNA repair, altered | protein binding: PIN1 (induced) | note: inhibits phosphorylation of RPA2 | PMID 23623683; 24837676
- T315 phosphorylation: FSDSTSKtPPQEELP | function: protein degradation; molecular association, regulation; ubiquitination; enzymatic activity, induced; phosphorylation | process: DNA repair, altered | protein binding: PIN1 (induced) | note: inhibits phosphorylation of RPA2 | PMID 23623683; 24837676
- S327 phosphorylation: ELPTRVSsPVFGATS | function: molecular association, regulation; phosphorylation | process: cell cycle regulation | protein binding: BRCA1 (disrupted); PLK1 (induced); BRCA1 (induced) | note: Phosphorylation required for G2/M transition checkpoint. | PMID 15485915; 16101277; 30202980; 32251466
- S347 phosphorylation: LDLNTSLsPSLLQPG | function: enzymatic activity, induced | PMID 24837676
- K426 ubiquitylation: QNRTEYGkDSNTDKH | function: phosphorylation | process: DNA repair, inhibited | note: suppresses HR and DNA resection, ubiquitylation is inhibited by phosphorylation by PLK1 | PMID 36092721
- K513 acetylation: SQGSETSkNKFRQVT | function: enzymatic activity, induced | PMID 24837676
- K515 acetylation: GSETSKNkFRQVTLY | function: enzymatic activity, induced | PMID 24837676
- K578 sumoylation: NKPSLQIkEENAVFK | function: molecular association, regulation; ubiquitination | process: DNA repair, induced | protein binding: RNF4 (induced) | note: protects stalled replication forks from over-resection; colocalizes with RFA2; promotes DNA end resection, and substituting K578 with arginine results in impaired end resection and HR activity | PMID 33406258; 33723063
- S664 phosphorylation: IDPGADLsQYKMDVT | function: molecular association, regulation; enzymatic activity, induced | protein binding: BRCA1 (disrupted) | PMID 10910365; 24837676
- T693 phosphorylation: ETVDMDCtLVSETVL | process: cell cycle regulation; DNA repair, inhibited | note: supress DSB end resection | PMID 30202980
- S723 phosphorylation: EERKMNDsLEDMFDR | process: cell cycle regulation; DNA repair, inhibited | note: supress DSB end resection | PMID 30202980
- T731 phosphorylation: LEDMFDRtTHEEYES | process: cell cycle regulation; DNA repair, inhibited | note: supress DSB end resection | PMID 30202980
- S745 phosphorylation: SCLADSFsQAADEEE | function: molecular association, regulation; enzymatic activity, induced | protein binding: BRCA1 (disrupted) | PMID 10910365; 24837676
- T847 phosphorylation: FRYIPPNtPENFWEV | domain SAE2 | process: cell cycle regulation; DNA repair, induced; cell growth, induced; chromatin organization, altered | PMID 19202191; 31097467; 32251466
- T859 phosphorylation: WEVGFPStQTCMERG | domain SAE2 | function: molecular association, regulation | process: DNA repair, induced; cell growth, induced | other binding: DNA (induced) | PMID 23273981; 31097467
- K896 sumoylation: SPKGKEQkT______ | function: molecular association, regulation | process: DNA repair, induced | other binding: DNA (induced) | PMID 28740167

Protein: RBBP8 (RB binding protein 8, endonuclease)
Protein type: EC 3.1.-.-; Transcription, coactivator/corepressor
UniProt: Q99708
